Pathway: L-arginine degradation via ADI pathway
Organism: Bacillus anthracis (strain CDC 684 / NRRL 3495)

Class: Amino-acid degradation

Sub-pathway: carbamoyl phosphate from L-arginine
Step 2 of 2: Ornithine carbamoyltransferase, gene arcB (BAMEG_4390), UniProt C3LJQ5, EC 2.1.3.3
  carbamoyl phosphate + L-ornithine = L-citrulline + phosphate + H(+) [RHEA:19513]
  Location: Cytoplasm
  Evidence for the pathway: by sequence model
